Curated chemical-gene interactions, Comparative Toxicogenomics Database
Organism: Mus musculus

Interactions in context:
- the compound binds to and results in increased activity of AHR protein (PMID 11790108)

Compound: 2-amino-1-phenylethanol (MeSH C523155)
